# regulating synaptic membrane exocytosis protein 3
KEGG ortholog K15298
Symbol: RIMS3, RIM3

## Functional classification
- KEGG Orthology (KO) > Brite Hierarchies > Protein families: genetic information processing > Membrane trafficking
- Membrane trafficking > Exocytosis > Calcium ion-dependent exocytosis > Acrosomal exocytosis proteins

## Genes in model organisms
- Homo sapiens (human): RIMS3
- Mus musculus (house mouse): Rims3
- Rattus norvegicus (rat): Rims3
- Danio rerio (zebrafish): rims3

## References
- Wang Y et al. Rim is a putative Rab3 effector in regulating synaptic-vesicle fusion. Nature 388:593-8 (1997) PMID:9252191
- Wang Y et al. The RIM/NIM family of neuronal C2 domain proteins. Interactions with Rab3 and a new class of Src homology 3 domain proteins. J Biol Chem 275:20033-44 (2000) doi:10.1074/jbc.M909008199
